Ca2+ mobilization and Ca2+ removal mechanisms in VSM
Evolving Mechanisms of Vascular Smooth Muscle Contraction Highlight Key Targets in Vascular Disease. Zhongwei Liu, et al. Biochem Pharmacol. ;153:91-122. PMC5959760, Fig. 2

Ca2+ mobilization and Ca2+ removal mechanisms in VSM. Agonist (A)-receptor (R) interaction causes Ca2+ release from sarcoplasmic reticulum (SR) in response to 1,4,5-inositol trisphosphate (IP3) and to Ca2+ via Ca2+-induced Ca2+ release (CICR). VSMC activation also stimulates Ca2+ influx through nonspecific Ca2+ leak, voltage-dependent Ca2+ channels (VDCC), receptor-operated channels (ROC), transient receptor potential (TRP) channels, and stretch-activated channels. Depletion of intracellular Ca2+ stores in SR causes the release of stromal interaction molecule (STIM1) which in turn stimulates Orai1 store-operated Ca2+ channels. The increased intracellular Ca2+ is taken up by SR Ca2+-ATPase (SERCA) or extruded by the plasmalemmal Ca2+-ATPase (PMCA) or Na+-Ca2+ exchanger (NCX), and the resulting excess Na+ is extruded via Na+/K+ pump and Na+/H+ exchanger. At very high and pathological increases in intracellular Ca2+, the mitochondria play a role in Ca2+ uptake and homeostasis. When Ca2+ is taken up by mitochondria, HPO42− is also taken up via HPO42−:2OH− exchange and calcium phosphate is formed. Under favorable conditions and when Ca2+ can be handled by SERCA, PMCA and NCX, mitochondrial Ca2+ is slowly released via a Ca2+ efflux pathway involving a Ca2+:2H+ or Ca2+:2Na+ antiporter. PIP2, phosphatidylinositol 4,5-bisphosphate; PLC, phospholipase C; DAG, diacyglycerol
